Pathway: lipid IV(A) biosynthesis
Organism: Chlamydia caviae (strain ATCC VR-813 / DSM 19441 / 03DC25 / GPIC) (Chlamydophila caviae)

Class: Glycolipid biosynthesis

Sub-pathway: lipid IV(A) from (3R)-3-hydroxytetradecanoyl-[acyl-carrier-protein] and UDP-N-acetyl-alpha-D-glucosamine
Step 1 of 6: Acyl-[acyl-carrier-protein]--UDP-N-acetylglucosamine O-acyltransferase, gene lpxA (CCA_00090), UniProt Q820F0, EC 2.3.1.129
  a (3R)-hydroxyacyl-[ACP] + UDP-N-acetyl-alpha-D-glucosamine = a UDP-3-O-[(3R)-3-hydroxyacyl]-N-acetyl-alpha-D-glucosamine + holo-[ACP] [RHEA:67812]
  Location: Cytoplasm
  Function: Involved in the biosynthesis of lipid A, a phosphorylated glycolipid that anchors the lipopolysaccharide to the outer membrane of the cell.
  Evidence for the pathway: by sequence model
Step 2 of 6: UDP-3-O-acyl-N-acetylglucosamine deacetylase, gene lpxC (CCA_00088), UniProt Q824Q4, EC 3.5.1.108
  a UDP-3-O-[(3R)-3-hydroxyacyl]-N-acetyl-alpha-D-glucosamine + H2O = a UDP-3-O-[(3R)-3-hydroxyacyl]-alpha-D-glucosamine + acetate [RHEA:67816]
  Cofactors: Zn(2+)
  Function: Catalyzes the hydrolysis of UDP-3-O-myristoyl-N-acetylglucosamine to form UDP-3-O-myristoylglucosamine and acetate, the committed step in lipid A biosynthesis.
  Evidence for the pathway: by sequence model
Step 6 of 6: Tetraacyldisaccharide 4'-kinase, gene lpxK (CCA_00216), UniProt Q824D6, EC 2.7.1.130
  a lipid A disaccharide + ATP = a lipid IVA + ADP + H(+) [RHEA:67840]
  Evidence for the pathway: by sequence model
